3,4,3',4'-tetrachlorobiphenyl
Mytilus galloprovincialis, Comparative Toxicogenomics Database, MeSH C028451

3,4,3',4'-tetrachlorobiphenyl results in increased phosphorylation of protein:
- MAPK1 (PMID 12711418)
